TNFA induced signaling
Deadly liaisons: fatal attraction between CCN matricellular proteins and the tumor necrosis factor family of cytokines. Chih-Chiun Chen, et al. J Cell Commun Signal. 2010 Mar;4(1):63-69. PMC2821476, Fig. 3

TNFα induced signaling. TNFα is capable of inducing both pro-survival and pro-apoptotic signaling through its receptor TNFR1. Formation of complex 1 leads to activation of NFκB and its downstream effectors, while complex II can trigger apoptosis through activation of the caspase cascade. The apoptotic pathway is blocked by c-FLIP, which is targeted for degradation by the ubiquitin ligase ITCH and apoptosis can proceed if JNK activation is sustained (Chang et al. ). Signaling molecules in green provide survival functions, while those in red contribute to apoptosis. Those in yellow promote apoptosis only when superactivated under certain contexts

Automatic matches of the figure's words to Homo sapiens gene names (unchecked): TRADD, TRAF2, FADD, ITCH
